abscisate (cpd40131) in ModelSEED biochemistry

formula C15H19O4, charge -1; SMILES CC1=CC(=O)CC(C)(C)C1(O)/C=C/C(C)=C/C(=O)[O-]; InChIKey JLIDBLDQVAYHNE-WEYXYWBQSA-M

ChEBI 62432

Formed in:
- H2O [inside] + ATP [inside] + abscisate [inside] => ADP [inside] + Phosphate [inside] + H+ [inside] + abscisate [outside] (rxn55565)
- H2O [inside] + ATP [inside] + abscisate [outside] => ADP [inside] + Phosphate [inside] + H+ [inside] + abscisate [inside] (rxn55571)